Dendritic cell metabolism
Dendritic cell metabolism. Edward J. Pearce, et al. Nat Rev Immunol. ;15(1):18-29. PMC4495583, F3

The mitochondria-associated membranes (MAMs) are areas of close interaction between mitochondria and the endoplasmic reticulum (ER). The MAMs are the sites at which mitochondrial antiviral signalling protein (MAVS) and the NOD-, LRR- and pyrin domain-containing 3 (NLRP3) inflammasome localize and they serve as a Ca2+ store to maintain mitochondrial calcium concentrations. MAVS interacts with retinoic acid-inducible gene I (RIG-I)-like receptors (RLRs) that have sensed viral RNA. The MAVS–RLR complex is then able to initiate signalling to induce expression of cytokines and theoretically promote increased glycolytic flux to support dendritic cell (DC) activation and type I interferon (IFN) responses (indicated by the dashed arrows). MAVS–RLR signalling is dependent on active mitochondria with a high mitochondrial membrane potential (Δψm) and reciprocally serves to promote mitochondrial expansion. NLRP3 is sensitive to reactive oxygen species (ROS) that are produced by the electron transport chain (ETC) and also senses ATP-driven decreases in intracellular potassium concentrations. Once activated, NLRP3 activates caspase 1, which is able to cleave and thereby activate the pro-forms of interleukin-1β (IL-1β) and IL-18. Increased ROS production can be promoted by Toll-like receptor 1 (TLR1), TLR2 and TLR4 signalling through the activation of tumour necrosis factor receptor-associated factor 6 (TRAF6), which relocates to the mitochondria. There, in conjunction with evolutionarily conserved signalling intermediate in Toll pathway (ECSIT), TRAF6 promotes ROS production by the ETC. IKKε, inhibitor of nuclear factor-κB kinase subunit-ε; IRF, IFN-regulatory factor; NF-κB, nuclear factor-κB; P2X7, P2X purinoceptor 7; TBK1, TANK-binding kinase 1.

Candidate Homo sapiens genes, from OCR of the figure and alias matching: TLR2, TLR1, TLR4, MAVS, TRAF6, ECSIT, TBK1, IRF3, IRF7, NLRP3, IL1B
Candidate Mus musculus genes, from OCR of the figure and alias matching: Tlr2, Tlr1, Tlr4, Mavs, Traf6, Ecsit, Tbk1, Irf3, Irf7, Nlrp3
